EC 1.2.1.53: 4-hydroxyphenylacetaldehyde dehydrogenase

Class: Oxidoreductases (EC 1.-.-.-) > Acting on the aldehyde or oxo group of donors (EC 1.2.-.-) > With NAD(+) or NADP(+) as acceptor (EC 1.2.1.-)
Reaction catalysed:
- (4-hydroxyphenyl)acetaldehyde + NAD(+) + H2O = 4-hydroxyphenylacetate + NADH + 2 H(+)
Rhea reactions: (4-hydroxyphenyl)acetaldehyde + NAD(+) + H2O = 4-hydroxyphenylacetate + NADH + 2 H(+) (RHEA:17273)
Comments:
- With EC 4.2.1.87, brings about the metabolism of octopamine in Pseudomonas.
